Upregulated GDF15 activates the Akt signaling pathway by binding to GFRAL on the surface of MM cells, thereby regulating the expression of MMPs, CXCR4, and E-cadherin, which collectively promote MM metastasis and contribute to EMD development
Growth differentiation factor 15 promotes the malignant progression of multiple myeloma via activation of PI3K/Akt/NF-κB signaling pathway. Hongjie Fan, et al. J Transl Med. 2026;24(NA). PMC13015019, F1

Upregulated GDF15 activates the Akt signaling pathway by binding to GFRAL on the surface of MM cells, thereby regulating the expression of MMPs, CXCR4, and E-cadherin, which collectively promote MM metastasis and contribute to EMD development. Solid green lines indicate activation; red dashed lines denote inhibition, with the underlying mechanism fully elucidated

Text mining of the figure suggests these Homo sapiens genes: MMP9, EMD, GFRAL, GDF15, CXCR4, CDH1
